DYSF
Organism: Homo sapiens

Complexes listed under this subunit:
DYSF x3 [PDB; PDB:9b8l, PDB:7jof, PDB:4ihb, PDB:4cai, PDB:4iqh]